Relations of Homo sapiens NSUN6 in Comparative Toxicogenomics Database, through Pathway Commons
Gene-to-gene relations here were derived automatically, often by joining two papers through a shared chemical. They need not mean that one gene acts on the other.

NSUN6 has its expression controlled by PPARA [PMID 19710929].
NSUN6 is affected by (-)-epigallocatechin 3-gallate [PMID 22079256]; 2,3,7,8-tetrachlorodibenzodioxine [PMID 21570461, 22298810]; 2-palmitoylglycerol [PMID 37199045]; CGP 52608 [PMID 28238834]; N(alpha)-methyl-L-tryptophan [PMID 31054353]; N-Nitrosopyrrolidine [PMID 32234424]; Resveratrol [PMID 23557933]; aflatoxin B1 [PMID 32234424]; all-trans-retinoic acid [PMID 33167477]; atrazine [PMID 22378314, 29505797]; benzo[a]pyrene [PMID 32234424]; cadmium atom [PMID 35301059]; calcitriol [PMID 16002434]; cyclosporin A [PMID 20106945]; dicrotophos [PMID 28302478]; doxorubicin [PMID 29803840]; leflunomide [PMID 28988120]; methyl methanesulfonate [PMID 23649840]; methylmercury chloride [PMID 28001369]; p-chloromercuribenzoic acid [PMID 26272509]; paracetamol [PMID 21420995]; pirinixic acid [PMID 19710929]; potassium chromate [PMID 22079256]; quercetin [PMID 21632981]; trichostatin A [PMID 24935251].
NSUN6 is affected by urethane [PMID 28818685]; valproic acid [PMID 25979313, 26272509].
NSUN6 is in a complex with RORA.